NTPase (cpd27664) in ModelSEED biochemistry

Synonyms: an NTPase

MetaCyc NTPase

Formed in:
- Norovirus-ORF1 <=> 3C-like-protease + NTPase + Protein-p22 + Protein-p48 + RNA-directed-RNA-polymerase (rxn18130, EC 3.4.22.66)
- H2O + Norovirus-ORF1 <=> 3C-like-protease + NTPase + Protein-p22 + Protein-p48 + RNA-directed-RNA-polymerase (rxn46562, EC 3.4.22.66)